Organism: Homo sapiens

Receptors in cell-cell communication lists:
1. PDE1A (Dual specificity calcium/calmodulin-dependent 3',5'-cyclic nucleotide phosphodiesterase 1A): listed by CellTalkDB, Guide to Pharmacology (via LIANA), LIANA consensus, LRdb, NicheNet v1, NicheNet v2, OmniPath ligrecextra, iTALK; stimulation; PMID 23456740, 3021730
2. PDE1B (Dual specificity calcium/calmodulin-dependent 3',5'-cyclic nucleotide phosphodiesterase 1B): listed by CellTalkDB, Guide to Pharmacology (via LIANA), LIANA consensus, LRdb, NicheNet v1, NicheNet v2, OmniPath ligrecextra, iTALK; stimulation; PMID 32196115, 3021730
3. PDE1C (Dual specificity calcium/calmodulin-dependent 3',5'-cyclic nucleotide phosphodiesterase 1C): listed by CellTalkDB, Guide to Pharmacology (via LIANA), LIANA consensus, LRdb, NicheNet v1, NicheNet v2, OmniPath ligrecextra, iTALK; stimulation; PMID 32196115, 15082510
4. MYLK (Myosin light chain kinase, smooth muscle): listed by CellTalkDB, Guide to Pharmacology (via LIANA), LRdb, NicheNet v1, NicheNet v2, OmniPath ligrecextra, iTALK; stimulation; PMID 14597710, 1519061, 7947686, 6934518, 156362, 6893940
5. MYLK2 (Myosin light chain kinase 2, skeletal/cardiac muscle): listed by CellTalkDB, Guide to Pharmacology (via LIANA), LRdb, NicheNet v1, NicheNet v2, OmniPath ligrecextra, iTALK; stimulation; PMID 32196115, 156362
6. ADCY8 (Adenylate cyclase type 8): listed by CellTalkDB, LIANA consensus, LRdb, OmniPath ligrecextra, iTALK; stimulation; PMID 24071896, 10075700, 16258073
7. AQP6 (Aquaporin-6): listed by CellTalkDB, LIANA consensus, LRdb, OmniPath ligrecextra, iTALK; PMID 32196115
8. EGFR (Epidermal growth factor receptor): listed by CellTalkDB, LIANA consensus, LRdb, OmniPath ligrecextra, iTALK; PMID 19527647, 23220022, 24658140, 20029029, 12359306, 14960328, 12153558, 25402006, 11853560, 16799092
9. GP6 (Platelet glycoprotein VI): listed by CellTalkDB, LIANA consensus, LRdb, OmniPath ligrecextra, iTALK; PMID 32196115, 12594225
10. GRM5 (Metabotropic glutamate receptor 5): listed by CellTalkDB, LIANA consensus, LRdb, OmniPath ligrecextra, iTALK; PMID 21508217, 11953448
11. GRM7 (Metabotropic glutamate receptor 7): listed by CellTalkDB, LIANA consensus, LRdb, OmniPath ligrecextra, iTALK; inhibition; PMID 32196115, 12021391, 11953448, 10488094
12. INSR (Insulin receptor): listed by CellTalkDB, LIANA consensus, LRdb, OmniPath ligrecextra, iTALK; PMID 32196115, 12153558
13. KCNQ1 (Potassium voltage-gated channel subfamily KQT member 1): listed by CellTalkDB, LIANA consensus, LRdb, OmniPath ligrecextra, iTALK; PMID 28575668, 19521339, 25441029, 36763058
14. KCNQ3 (Potassium voltage-gated channel subfamily KQT member 3): listed by CellTalkDB, LIANA consensus, LRdb, OmniPath ligrecextra, iTALK; PMID 12032157
15. KCNQ5 (Potassium voltage-gated channel subfamily KQT member 5): listed by CellTalkDB, LIANA consensus, LRdb, OmniPath ligrecextra, iTALK; PMID 29429937, 12032157
16. SCN10A (Sodium channel protein type 10 subunit alpha): listed by CellTalkDB, LIANA consensus, LRdb, OmniPath ligrecextra, iTALK; PMID 32196115
17. SCN4A (Sodium channel protein type 4 subunit alpha): listed by CellTalkDB, LIANA consensus, LRdb, OmniPath ligrecextra, iTALK; PMID 31072926
18. TRPC5 (Short transient receptor potential channel 5): listed by CellTalkDB, LIANA consensus, LRdb, OmniPath ligrecextra, iTALK; PMID 15987684
19. SELL (L-selectin): listed by CellTalkDB, LRdb, OmniPath ligrecextra, iTALK; PMID 32196115
20. ABCA1 (Phospholipid-transporting ATPase ABCA1): listed by LRdb, OmniPath ligrecextra, iTALK
21. AQP1 (Aquaporin-1): listed by CellTalkDB, LIANA consensus; PMID 27643892
22. AR (Androgen receptor): listed by CellTalkDB, LIANA consensus; PMID 25704883
23. CACNA1C (Voltage-dependent L-type calcium channel subunit alpha-1C): listed by CellTalkDB, LIANA consensus; PMID 25714924
24. CNGA2 (Cyclic nucleotide-gated channel alpha-2): listed by NicheNet v1, NicheNet v2
25. ESR1 (Estrogen receptor): listed by CellTalkDB, LIANA consensus; PMID 28174300
26. KCNH1 (Voltage-gated delayed rectifier potassium channel KCNH1): listed by NicheNet v1, NicheNet v2
27. PLPP6 (Polyisoprenoid diphosphate/phosphate phosphohydrolase PLPP6): listed by LRdb, OmniPath ligrecextra
28. RYR2 (Ryanodine receptor 2): listed by CellTalkDB, LIANA consensus; PMID 31278385
29. PPAPDC2: listed by iTALK

Ligand: CALM3
Protein name: Calmodulin-3